Relations of Homo sapiens SNORD116-8 in Comparative Toxicogenomics Database, through Pathway Commons

SNORD116-8 is affected by benzo[a]pyrene [PMID 27901495]; bisphenol A [PMID 30903817]; valproic acid [PMID 29154799].